Possible Homo sapiens genes, matched automatically to the figure's text: IFNG, CALR, TAPBP, CANX, B2M, CTSH, CD4, HLA-DRB1, TNF, SUSD3, TP53

Caption: The wt TP53 LUAD females are enriched in antigen processing and presentation pathways with links to longevity. Numerous immune signature genes that were identified to be most highly differentially expressed in wt TP53 LUAD in females, compared to their counterpart males, occur in the Kyoto Encyclopedia of Genes and Genomes (KEGG) antigen processing and presentation pathways as depicted (A). Note in this pathway diagram, Major Histocompatibility Complex Class II DR Beta 1 (HLA-DRB1) is referred to as Major Histocompatibility Complex, Class II (MHCII). Pathway genes with a positive log fold change (logFC) in females are outlined in red, while those with a negative logFC would be shaded blue (i.e., those more highly expressed in males). Grey outline indicates a logFC close to zero (i.e., similar expression levels between females and males). Genes with significant differential expression (p-value < 0.05) are indicated with a red asterisk. (B) Survival analyses for LUAD patients stratified by TP53 mutation status (wt or mutant) and the relative expression levels of the three gene signature: Sushi Domain Containing 3 (SUSD3), Major Histocompatibility Complex Class II DR Beta 1 (HLA-DRB1), and Tumour Necrosis Factor (TNF). The numbers of males and females corresponding to each cohort, stratified for high or low expression of the respective genes, in either a wt or mutant TP53 context are tabulated below each plot. The ‘p’ is the p-value for the log-rank test of differences in survival time (significant p-value < 0.05).
Paper: TP53 Status, Patient Sex, and the Immune Response as Determinants of Lung Cancer Patient Survival. Donald Freudenstein, et al. Cancers (Basel). 2020 Jun;12(6):1535. PMC7352604, F4
Pathway figure: Wt TP53 LUAD females are enriched in antigen processing and presentation pathways with links to longevity
